DDX42 (Homo sapiens): relations recorded in Comparative Toxicogenomics Database
Pathway Commons computed the links between genes from records about chemicals. Many just mean that two genes share a chemical or a treatment in the cited papers.

DDX42 has its state changed by AQP7 [PMID 11972053, 32406909]; AQP9 [PMID 11972053, 19341753, 32406909]; AS3MT [PMID 28537708, 32406909]; CTSL [PMID 23968587, 32406909]; GSTO1 [PMID 16930657, 32406909]; PNP [PMID 12928150, 19248796, 32406909]; SLCO1B1 [PMID 16479312, 32406909].
DDX42 is affected by 2-methylcholine [PMID 21179406]; 4,4'-sulfonyldiphenol [PMID 34186270]; Arsenic [PMID 35072517]; FR900359 [PMID 37730182]; MeIQx [PMID 20816883]; Resveratrol [PMID 23557933]; acrolein [PMID 32699268]; alpha-pinene [PMID 32699268]; arsenite(3-) [PMID 32406909]; bisphenol A [PMID 31601247, 34186270]; caffeine [PMID 35688186]; coumarin [PMID 35688186]; geldanamycin [PMID 26705709]; hydrogen peroxide [PMID 12414654]; ivermectin [PMID 32959892]; lead(0) [PMID 19921347]; menadione [PMID 12414654]; ozone [PMID 32699268]; pyrimidifen [PMID 33512557]; quercetin [PMID 35688186]; ribonucleotide; rotenone [PMID 33512557]; tamoxifen [PMID 15604281]; tert-butyl hydroperoxide [PMID 12414654]; torkinib [PMID 30679557].
DDX42 is affected by urethane [PMID 28818685]; valproic acid [PMID 25979313, 29154799]; volatile organic compound [PMID 32699268]; vorinostat [PMID 27188386]; zoledronic acid [PMID 20977926].
DDX42 is in a complex with G3BP1.